tricaine
Danio rerio, Comparative Toxicogenomics Database, MeSH C003636

Tricaine results in decreased expression of mRNA:
- gclc (PMID 33370555)
- hspb11 (PMID 22205996)

Tricaine results in increased expression of mRNA:
- nog3, shha (PMID 30053429)

Tricaine results in increased activity of protein:
- cat (PMID 33370555)

Interactions in context:
- tricaine inhibits the reaction [Azinphosmethyl results in increased expression of HSPB11 mRNA] (PMID 27029555)
- tricaine inhibits the reaction [Galantamine results in increased expression of HSPB11 mRNA] (PMID 27029555)
- tricaine inhibits the reaction [Propoxur results in increased expression of HSPB11 mRNA] (PMID 27029555)
- tricaine inhibits the reaction [Veratridine results in increased expression of HSPB11 mRNA] (PMID 27029555)

Effects on cell and tissue processes:
- tricaine results in decreased apoptotic process, in Embryo, Nonmammalian (PMID 33370555)
- tricaine affects brain development, in Embryo, Nonmammalian, Brain (PMID 33370555)
- tricaine results in decreased cartilage development, in Embryo, Nonmammalian, Pharynx (PMID 30053429)
- tricaine results in decreased chemosensory behavior (PMID 29499247)
- tricaine affects embryo development, in Embryo, Nonmammalian, Spine (PMID 33370555)
- tricaine affects embryo development, in Embryo, Nonmammalian, Animal Fins (PMID 33370555)
- tricaine affects embryo development, in Embryo, Nonmammalian, Yolk Sac (PMID 33370555)
- tricaine affects embryo development, in Embryo, Nonmammalian, Pericardium (PMID 33370555)
- tricaine affects embryo development, in Embryo, Nonmammalian, Brain (PMID 33370555)
- tricaine affects fin development, in Embryo, Nonmammalian, Animal Fins (PMID 33370555)
- tricaine affects larval locomotory behavior (PMID 33370555)
- tricaine results in decreased locomotion involved in locomotory behavior, in Embryo, Nonmammalian (PMID 30053429)
- [tricaine results in decreased muscle contraction] inhibits the reaction [Thiram results in decreased notochord morphogenesis], in Embryo, Nonmammalian, Notochord (PMID 16051294)
- tricaine results in decreased muscle structure development, in Embryonic Structures (PMID 27029555)
- tricaine affects pericardium development, in Embryo, Nonmammalian, Pericardium (PMID 33370555)
- tricaine results in decreased positive regulation of locomotion involved in locomotory behavior (PMID 29499247)
- tricaine affects reactive oxygen species metabolic process, in Embryo, Nonmammalian (PMID 33370555)
- [tricaine affects reactive oxygen species metabolic process] which results in decreased abundance of Reactive Oxygen Species, in Embryo, Nonmammalian (PMID 33370555)
